# PCGF2
Type: protein
Organism: Homo sapiens
Identifier: P35227
Protein name: Polycomb group RING finger protein 2

Curated causal relations that act on it:
- Ub:E2 (complex: E2 conjugating enzyme, Ubiquitin) up-regulates the activity of PCGF2 by ubiquitination.
  Evidence (PMID 34199813; Homo sapiens): The ubiquitination process is mediated sequentially by three classes of enzymes consisting of a Ub-activating enzyme E1, a Ub-conjugating enzyme E2, and a Ub ligase E3. Ub is first activated by E1 in an adenosine 5′-triphosphate (ATP)-dependent manner t